Major Apoptotic pathways
Cytokine-induced tumor suppressors: a GRIM story. Dhan V Kalvakolanu, et al. Cytokine. ;52(1-2):128-142. PMC2925066, Fig. 1

Major Apoptotic pathways. The extrinsic pathway is driven by Fas-type death receptors. Upon engagement with their ligands, these receptors trimerize and the death adaptor protein FADD is recruited to the intracellular death domain of Fas. FADD then recruits pro-capsase-8 into this complex completing the formation of the death-inducing signaling complex (DISC). The induced juxtaposition of pro-caspase-8 results in autocatalytic cleavage and activation of caspase-8. Caspase-8 then dissociates from the receptor and enters the cytoplasm to initiate the cleavage other caspases or cellular proteins. The intrinsic pathway (activated by cytotoxic drugs, radiation or reactive oxygen species) involves the damage of mitochondrion. The Bcl2 and Bax proteins counteract each other in steady sate. Signal-induced rise in Bax and/or dissociation of Bcl2:Bax complex by Bak results in the formation of Bax:Bax or Bax:Bak oligomers, which insert into the mitochondrial membrane and open permeability transition pores (PTP). This leads to the release of many apoptotic inducing factors such as AIF, HtrA2, Endonuclease G (EndoG), Smac/Diablo and cytochrome-c. Cytochrome-c associates with apoptosis-activating factor-1 (APAF1) and pro-caspase-9 leading to formation of ‘Apoptosome’. Activated caspase-9 from this complex activates other caspases, which dismantle the cellular proteins required for viability. Although thought to operate independently, in some cell types, the intrinsic and extrinsic pathways cross regulate each other. In these scenarios, caspase-8 from the DISC cleaves the pro-apoptotic Bcl2-like protein, Bid, to generate a truncated version, t-Bid. The latter causes mitochondrial damage, which amplifies the apoptotic response through the formation of Apoptosome. A number of proteins in this pathway are controlled by IFNs and other cytokines.

Text mining of the figure suggests these Homo sapiens genes: FAS, FADD, HTRA2, BAX, ENDOG, DIABLO, BID, APAF1
